P53 and mut‐p53 in the TME during cancer development
Cell fate regulation governed by p53: Friends or reversible foes in cancer therapy. Bin Song, et al. Cancer Commun (Lond). 2024 Mar;44(3). PMC10958678, F7

The role of p53 and mut‐p53 in the TME during cancer development. The TME contains blood vessels, immune cells, CAFs, signaling molecules, including cytokines and chemokines, and the ECM that surrounds the tumor. The p53 tumor suppressor pathway plays a crucial role in tumor immunology and regulating immune responses in the TME. However, there is a contrasting function between p53 and mut‐p53. Mut‐p53 inhibits immune plasticity and promotes tumor progression by regulating key molecules in the TME. These molecules include ECM remodeling, pro‐inflammatory and immune‐regulatory cytokine secretion, vascularity, and metabolism. Mut‐p53 contributes to cellular non‐autonomous effects and has a pro‐tumorigenic role. On the other hand, normal p53 facilitates the expression of various immune signaling molecules, such as TLR3, ULBP2, IRFs, and CD4+, which are involved in the immunogenicity of cancer cells. This suggests that normal p53 may have potential oncogenic effects. Data were retrieved from and based on references [13, 206, 400]. ULBP2, UL16‐binding protein 2; MMP, matrix metalloproteinase; DC, dendritic cell; MDSC, myeloid‐derived suppressor cell; CAF, cancer‐associated fibroblast; ECM, extracellular matrix; TLR3, Toll‐like receptor 3; IRF, interferon regulatory factor; MHC, major histocompatibility complex; ISG, interferon‐stimulated gene; IRF, Interferon regulatory factor; TME, tumor microenvironment; NK, natural killer; VEGF, vascular endothelial‐derived growth factor

Text mining of the figure suggests these Homo sapiens genes: ULBP2, CD4, ISG15
